Curated chemical-gene interactions, Comparative Toxicogenomics Database
Organism: Homo sapiens

Effects on cell and tissue processes:
- [sodium arsenite affects benzene metabolic process] which results in increased abundance of the compound, in Hep G2 Cells (PMID 38734222)

Compound: quizalofop (MeSH C477202)
